MNXR153582: Flavin reductase

Reaction: 2 H(+) + riboflavin + NADPH = NADP(+) + 4a,5-dihydroriboflavin
Mass and charge balanced.
Compounds:
- H(+) (MNXM1; mnx:PROTON), H, charge 1, SMILES [H+]
- riboflavin (MNXM270; chebi:57986), C17H19N4O6, charge -1, SMILES CC1=C(C)C=C2C(=C1)N=C1C(=O)[N-]C(=O)N=C1N2C[C@H](O)[C@H](O)[C@H](O)CO
- NADPH (MNXM738702; chebi:57783), C21H26N7O17P3, charge -4, SMILES NC(=O)C1=CN([C@@H]2O[C@H](COP(=O)([O-])OP(=O)([O-])OC[C@H]3O[C@@H](N4C=NC5=C4N=CN=C5N)[C@H](OP(=O)([O-])[O-])[C@@H]3O)[C@@H](O)[C@H]2O)C=CC1
- NADP(+) (MNXM5; chebi:58349), C21H25N7O17P3, charge -3, SMILES NC(=O)C1=CC=C[N+]([C@@H]2O[C@H](COP(=O)([O-])OP(=O)([O-])OC[C@H]3O[C@@H](N4C=NC5=C4N=CN=C5N)[C@H](OP(=O)([O-])[O-])[C@@H]3O)[C@@H](O)[C@H]2O)=C1
- 4a,5-dihydroriboflavin (MNXM727501; chebi:8798), C17H22N4O6, charge 0, SMILES CC1=C(C)C=C2C(=C1)NC1C(=O)NC(=O)N=C1N2C[C@H](O)[C@H](O)[C@H](O)CO
EC numbers: 1.5.1; 1.5.1.30 (flavin reductase (NADPH)); 1.5.1.41 (riboflavin reductase [NAD(P)H])

The same reaction in each source database:
- BiGG FLVR (Flavin reductase): Nicotinamide adenine dinucleotide phosphate + Reduced riboflavin = H+ + Nicotinamide adenine dinucleotide phosphate - reduced + Riboflavin C17H20N4O6
- MetaCyc NADPH-DEHYDROGENASE-FLAVIN-RXN: reduced riboflavin + NADP+ <= 2 H+ + riboflavin + NADPH
- SABIO-RK 1843: H+ + NADPH + Riboflavin = NADP+ + Reduced riboflavin
- ModelSEED rxn03976 (reduced-riboflavin:NADP+ oxidoreductase; FMN reductase (NADPH); NADPH-FMN reductase; NADPH-dependent FMN reductase; NADPH-flavin reductase; NADPH-specific FMN reductase; NADPH2 dehydrogenase (flavin); NADPH2:riboflavin oxidoreductase; NADPH:flavin oxidoreductase; R05707; flavin mononucleotide reductase; flavin reductase; flavin reductase (NADPH); flavine mononucleotide reductase; riboflavin mononucleotide (reduced nicotinamide adenine dinucleotide phosphate) reductase; riboflavin mononucleotide reductase; riboflavine mononucleotide reductase): NADP + Reduced riboflavin = NADPH + 2 H+ + Riboflavin
